Tetronomycin biosynthetic gene cluster (DoBISCUIT) (part 2 of 2)

Organism: Streptomyces sp. NRRL 11266; strain NRRL 11266

- tmnAV (Tetrn_00170, AB193609 64292-82183, +): polyketide synthase. 1.1 PKS
  note: module 9 (KS, AT-A, DH, ER, KR, and ACP); module 10 (KS, AT-P, DH, ER, KR, and ACP); module 11 (KS, AT-P, DH, KR, and ACP)
  modules and substrates: 9 malonyl-CoA; 10 methylmalonyl-CoA; 11 methylmalonyl-CoA
  domain order (lower case is inactive): KS - AT - DH - ER - KR - ACP - KS - AT - DH - ER - KR - ACP - KS - AT - DH - KR - ACP
  PMID 18404760: Analysis of the tetronomycin gene cluster: insights into the biosynthesis of a polyether tetronate antibiotic. (Chembiochem. , 2008) Curator's comment: Streptomyces sp. NRRL 11266におけるtetronomycin (TMN) gene clusterに関する文献。 tmnAV(5,963 aa): PKS: module 9 (KS, ATa, DH, ER, KR, ACP); module 10 (KS, ATp, DH, ER, KR, ACP); module 11 (KS, ATp, DH, KR, ACP) tetronomycin (TMN) を合成するPKSをコードする。
- tmnC (Tetrn_00180, AB193609 83715-82294, -): putative epoxidase. 3.3 modification reduction
  note: homologue of MonCI protein of polyether monensin biosynthetic cluster
  PMID 18404760: Analysis of the tetronomycin gene cluster: insights into the biosynthesis of a polyether tetronate antibiotic. (Chembiochem. , 2008) Curator's comment: Streptomyces sp. NRRL 11266におけるtetronomycin (TMN) gene clusterに関する文献。 tmnC(473 aa): epoxidase tmnC自体の機能実験は行われていないが、相同性よりepoxidaseであると予測している。 TmnC and TmnBがTMNのtetrahydrofuran ringを生じる位置特異的、立体特異的なoxidative cyclizationを支配しそうである。 Related Reference ACC B5M9L6 NITE Lasal_00200 PmId PMID 22506807: Sequential enzymatic epoxidation involved in polyether lasalocid biosynthesis. (J Am Chem Soc. , 2012) PMID 23796908: Biosynthetic machinery of ionophore polyether lasalocid: enzymatic construction of polyether skeleton. (Curr Opin Chem Biol. , 2013) Curator's comment: Blast id54% Streptomyces lasaliensis ATCC 35851_lsd18 Putative epoxidase GenBank,UniprotではATCC31180と登録されているが、clusterの報告論文[PMID:19129623]ではATCC35851であるとされている。 --- [PMID:22506807](2012) Lsd18がprelasalocidのbisepoxylasalocidへのsequential epoxydationに関与するようだ。 酵素学的エポキシ化反応の解析。 --- [PMID:23796908](2013) Lsd18,Lsd19について続報有り。abstract only. ACC B5M9L6 NITE Lasal2_00240 PmId PMID 19025863: Analysis of specific mutants in the lasalocid gene cluster: evidence for enzymatic catalysis of a disfavoured polyether ring closure. (Chembiochem. , 2008) Curator's comment: Blast id54% Streptomyces lasaliensis NRRL3382R(ATCC 31180)_lasC Putative epoxidase S. lasaliensis ATCC31180におけるLasalocid生合成gene clusterの報告。 lasC deletion mutant作製し機能推定している。 flavin-linked epoxidaseをコードしていると予測されているlas
- tmn14a (Tetrn_00190, AB193609 83903-84145, +): putative ferredoxin. C-28 hydroxylate; 4.5 electron carrier
  PMID 18404760: Analysis of the tetronomycin gene cluster: insights into the biosynthesis of a polyether tetronate antibiotic. (Chembiochem. , 2008) Curator's comment: Streptomyces sp. NRRL 11266におけるtetronomycin (TMN) gene clusterに関する文献。 tmn14a(80 aa): ferredoxin tmn14aについての機能実験等は無し。相同性より機能名を付けている模様。TMN生合成の最終段階で、cognateのtmn14(cytochrome P450)と共にC-28特異的にhydroxylationする機能が予想されている。 Related Reference ACC P18325 PmId PMID 1846297: Ferredoxins from two sulfonylurea herbicide monooxygenase systems in Streptomyces griseolus. (Biochemistry. , 1991) Curator's comment: <Ferredoxin-2(subB), Streptomyces griseolus, BLAST 60; id=36%> sulfonylurea herbicideが誘発されたStreptomyces griseolusの可溶性タンパク質フラクションより、Fd-1 と Fd-2の二種類のフェレドキシンを精製し、どちらも、aerobic mixture of NADPH、spinach ferredoxin:NADP oxidoreductase、精製したcytochrome P-450SU1とherbicide基質にsulfonylurea monooxygenase活性を復元できることが示されている。また、cytochromes P-450, P-450SU1 (CYP105A1) と P-450SU2 (CYP105B1)は、それぞれFd-1 と Fd-2の近傍に位置していることが示されている。
- tmn14 (Tetrn_00200, AB193609 84250-85452, +): putative cytochrome P450. C-28 hydroxylate; 3.3 modification reduction
  PMID 18404760: Analysis of the tetronomycin gene cluster: insights into the biosynthesis of a polyether tetronate antibiotic. (Chembiochem. , 2008) Curator's comment: Streptomyces sp. NRRL 11266におけるtetronomycin (TMN) gene clusterに関する文献。 tmn14(400 aa): P450 monooxygenase tmn14についての機能実験等は無し。相同性より機能名を付けている模様。TMN生合成の最終段階で、cognateのtmn14a(ferredoxin)と共にC-28特異的にhydroxylationする機能が予想されている。 Related Reference ACC A6YRR3 PmId PMID 19376895: Characterization of P450 FcpC, the enzyme responsible for bioconversion of diosgenone to isonuatigenone in Streptomyces virginiae IBL-14. (Appl Environ Microbiol. , 2009) Curator's comment: Blast 25th, id51%, 2e-99 Streptomyces virginiae Cytochrome P450 monooxygenase 105 cytochrome P450 monooxygenase, FcpCを同定した文献。 FcpCがdiosgenoneのC-25のhydroxylationを担い、isonuatigenoneに変換する機能を持つことがin vitroで示されている。 この論文で同定されたfcpC(1191nt) and fcpD(243nt)遺伝子配列のGenBank accession numberはEF646279であると記載あり。 よってこのentry=FcpCで合っている。
- tmn15 (Tetrn_00210, AB193609 85457-86497, +): putative acyltransferase. glyceroyl-CoA; 2.1 modification addition of extender units
  PMID 18404760: Analysis of the tetronomycin gene cluster: insights into the biosynthesis of a polyether tetronate antibiotic. (Chembiochem. , 2008) Curator's comment: Streptomyces sp. NRRL 11266におけるtetronomycin (TMN) gene clusterに関する文献。 tmn15(346 aa): 3-oxoacyl-ACP synthase III tmn15の不活化変異株ではTMN生産が消失することが示されている。 また、相同性より3-oxoacyl-ACP synthase III と予測している。 Related Reference ACC P68795 PmId PMID 11959561: Purification, characterization, and identification of novel inhibitors of the beta-ketoacyl-acyl carrier protein synthase III (FabH) from Staphylococcus aureus. (Antimicrob Agents Chemother. , 2002) Curator's comment: <3-oxoacyl-[acyl-carrier-protein] synthase 3(fabH), Staphylococcus aureus, BLAST 272, id=27%> fabH の遺伝子をクローニングしてE. coliでN末にHis-tagを付けて過剰発現させて精製し、諸性質を調べている。FabHはhomodimeric structureで、malonyl-ACPに対してのKm値(1.76±0.40μM)と共に、acetyl-CoA, butyryl-CoA, isobutyryl-CoAに対して活性を持つことが示されている。
- tmn16 (Tetrn_00220, AB193609 86793-88694, +): glyceroyl-ACP biosynthesis protein 1,3-bisphospho-D-glycerate phosphatase/glyceroyltransferase. glyceroyl-CoA; 2.1 modification addition of extender units
  note: 38% identity with the predicted enzyme involved in methoxymalonyl-ACP biosynthesis from Nostoc punctiforme (ZP_00110100.1)
  PMID 18404760: Analysis of the tetronomycin gene cluster: insights into the biosynthesis of a polyether tetronate antibiotic. (Chembiochem. , 2008) PMID 18046685: Glyceryl-S-acyl carrier protein as an intermediate in the biosynthesis of tetronate antibiotics. (Chembiochem. , 2008) Curator's comment: [PMID: 18404760](2008) Streptomyces sp. NRRL 11266におけるtetronomycin (TMN) gene clusterに関する文献。 tmn16(633 aa): phosphatase and glyceryl transferase tmn16の変異株ではTMN生産が消失し、tmn16の遺伝子を相補することでTMN生産が回復することが示されている。また、Tmn16が1,3-bisphosphoglycerateから生産されるglyceryl-Tmn7 proteinを触媒する結果が得られている事(PMID: 18046685)が記されている。 --- [PMID: 18046685](2008) 上記と同じグループのtetronate生合成に関する報告。 珍しいtetronate ringのあるtetronomycin, chlorothricinの生合成clusterにはFkbH-like proteinが含まれる。そのtetronate生合成経路を明らかにするため、FkbH-like proteinとACPをHis-tag付きで精製し、これを用いてglyceryl-S-ACPの形成を質量分析で検出している。 使用されているのは、 ・tetronomycin clusterのTmn16 and Tmn7a ・chlorothricin clusterのChlD2 ・concanamycin clusterのCon4* and Con2* FkbH-like protein Tmn16は、D-1,3-bisphosphoglycerateからACPであるTmn7a or ChlD2へ効率的にglyceryl部分を移動し、glyceryl-S-ACPを形成した。よってglyceryl-S-ACPはtetronate生合成の中間体であると考えられる。 また、Tmn16 and Tmn7aは知られた伸長unit(methoxymalonyl-ACP)生合成経路由来のconcanamycin genes Con4* and Con2*とは反応しなかった。 Related Reference ACC Q0R4L8 NITE Chth_00360 PmId PMID 18586939: Cloning and characterization of the tetrocarcin A gene cluster from Micromonospora chalcea NRRL 11289 reveals a highly conserved strategy for tetronate biosynthesis in spirotetronate antibiotics. (J Bacteriol. , 2008)
- tmn17 (Tetrn_00230, AB193609 88691-89728, +): hypothetical protein. glyceroyl-CoA; 2.1 modification addition of extender units
  note: alpha/beta-hydrolase superfamily
  PMID 18404760: Analysis of the tetronomycin gene cluster: insights into the biosynthesis of a polyether tetronate antibiotic. (Chembiochem. , 2008) Curator's comment: Streptomyces sp. NRRL 11266におけるtetronomycin (TMN) gene clusterに関する文献。 tmn17(345 aa): putative hydrolase or acyltransferase tmn17の不活化変異株ではTMN生産が消失することが示されている。 また、相同性よりputative hydrolase or acyltransferaseと予測している。 Related Reference ACC B3TMQ0 PmId PMID 17985890: Elucidation of the kijanimicin gene cluster: insights into the biosynthesis of spirotetronate antibiotics and nitrosugars. (J Am Chem Soc. , 2007) Curator's comment: Blast 2nd, id51%, 3e-87, C末部分hit Actinomadura kijaniata_KijE Hydrolase superfamily dihydrolipoamide acyltransferase-like protein KijEのC末はcatalytic triad (S457, D544, H571)を保存することから、ester, thioester, or amide groupを加水分解する多くの酵素を含むalpha/beta hydrolase superfamilyのメンバーであると予測される。 よって、KijEのC末domainは5員環lactone中間体を形成し、ACPからpolyketideを放出しそうだ。 ACC B5L6L6 PmId PMID 18586939: Cloning and characterization of the tetrocarcin A gene cluster from Micromonospora chalcea NRRL 11289 reveals a highly conserved strategy for tetronate biosynthesis in spirotetronate antibiotics. (J Bacteriol. , 2008) Curator's comment: Blast 3rd, id50%, 5e-83, C末部分hit Micromonospora chalcea 2-oxoacid dehydrogenase/acyltransferase このentryはtcaD3に相当。 tcaD1-D4はtetronate部分の形成にユニークな遺伝子セットであると提唱される。 chlD3不活化株、chlD4不活化株は、tcaD3によって相補され、chlorothricin(CHL)産生を回復する。 Kijanimicin生合成に関する論文での提唱(配列解析)から、TcaD3のC末部分は分子内環化とACPからの放出を担うthioesteraseであるとされる
- tmn18 (Tetrn_00240, AB193609 90184-90954, +): putative transcriptional regulator. SARP family; 4.1 transcriptional regulator
  note: 55% identity with protein_id: AAO65809.1 - MonRI from Streptomyces cinnamonensis
  PMID 18404760: Analysis of the tetronomycin gene cluster: insights into the biosynthesis of a polyether tetronate antibiotic. (Chembiochem. , 2008) Curator's comment: Streptomyces sp. NRRL 11266におけるtetronomycin (TMN) gene clusterに関する文献。 tmn18(256 aa): putative pathway-specific activator tmn18の不活化変異株ではTMN生産が消失することが示されている。 Related Reference ACC Q846W3 NITE Monen_00280 PmId PMID 12940979: Analysis of the biosynthetic gene cluster for the polyether antibiotic monensin in Streptomyces cinnamonensis and evidence for the role of monB and monC genes in oxidative cyclization. (Mol Microbiol. , 2003) Curator's comment: <Activator protein(monRI), Streptomyces cinnamonensis, BLAST 4; id=56%> Streptomyces cinnamonensis におけるmonensin biosynthetic gene clusterに関する文献。 プロモータ下流にmonRI遺伝子を入れて過剰発現させると、野生株と比較して3.6-5倍にmonensin生産が増えることを確認している。
- tmnDII (Tetrn_00250, AB193609 95656-91130, -): polyketide synthase. 1.1 PKS
  note: putative KS, ACP, and TE domains
  modules and substrates: 
  PMID 18404760: Analysis of the tetronomycin gene cluster: insights into the biosynthesis of a polyether tetronate antibiotic. (Chembiochem. , 2008) Curator's comment: Streptomyces sp. NRRL 11266におけるtetronomycin (TMN) gene clusterに関する文献。 tmnDII (1,508 aa): PKS: (KS, AT, DH, ACP, TE) tmnDII については機能実験は行われていないが、相同性からはPKS-related functionを持つとしている。また、上流のtmnDI 破壊株でのTMNの産生に影響が見られないことより、本ORF(tmnDII )もTMN産生には必須では無いと考えられている。
- tmnDI (Tetrn_00260, AB193609 103154-95688, -): polyketide synthase. 1.1 PKS
  note: putative AT, ACP, KS, ACP, KS, ACP, and KR domains
  modules and substrates: 
  PMID 18404760: Analysis of the tetronomycin gene cluster: insights into the biosynthesis of a polyether tetronate antibiotic. (Chembiochem. , 2008) Curator's comment: Streptomyces sp. NRRL 11266におけるtetronomycin (TMN) gene clusterに関する文献。 tmnDI (2,488 aa): PKS: (ATa, ACP, KS, ACP, KS, ACP, KR) tmnDI については相同性からはPKS-related functionを持つとしているが、tmnDI 破壊株でのTMNの産生に影響が見られないことより、TMN産生には必須では無いとしている。
- tmn20 (Tetrn_00270, AB193609 103414-105168, +): AMP-binding family protein. 5.2 function unknown
  PMID 18404760: Analysis of the tetronomycin gene cluster: insights into the biosynthesis of a polyether tetronate antibiotic. (Chembiochem. , 2008) Curator's comment: Streptomyces sp. NRRL 11266におけるtetronomycin (TMN) gene clusterに関する文献。 tmn20(584 aa): acyltransferase-family protein tmn20についてはTable 1.以外の文献中で特に触れられていないが、TMN産生に関与するTMN gene clusterの外側に位置しているtmnDI 破壊株でTMN産生に影響が見られないことより、tmnDI のさらに外側に位置している本ORFはTMN産生に関与しないと考えられている。 Family/Domain FD IPR000873 Curator's comment: [IPR000873] AMP-dependent synthetase/ligase (Domain) Pfam> Family: AMP-binding (PF00501)
- tmn21 (Tetrn_00280, AB193609 105907-105209, -): putative TetR family transcriptional regulator. 4.1 transcriptional regulator
  PMID 18404760: Analysis of the tetronomycin gene cluster: insights into the biosynthesis of a polyether tetronate antibiotic. (Chembiochem. , 2008) Curator's comment: Streptomyces sp. NRRL 11266におけるtetronomycin (TMN) gene clusterに関する文献。 tmn21(232 aa): TetR-family transcriptional regulator tmn21についてはTable 1.以外の文献中で特に触れられていないが、TMN産生に関与するTMN gene clusterの外側に位置しているtmnDI 破壊株でTMN産生に影響が見られないことより、tmnDI のさらに外側に位置している本ORFはTMN産生に関与しないと考えられている。 Family/Domain FD IPR001647 Curator's comment: [IPR001647] Transcription regulator, TetR-like, DNA-binding, bacterial/archaeal (Domain) Function GO:0003677 DNA binding
- tmn22 (Tetrn_00290, AB193609 107010-105907, -): hypothetical protein. 5.4 hypothetical protein
  PMID 18404760: Analysis of the tetronomycin gene cluster: insights into the biosynthesis of a polyether tetronate antibiotic. (Chembiochem. , 2008) Curator's comment: Streptomyces sp. NRRL 11266におけるtetronomycin (TMN) gene clusterに関する文献。 tmn22(367 aa): hypothetical membrane protein tmn22についてはTable 1.以外の文献中で特に触れられていないが、TMN産生に関与するTMN gene clusterの外側に位置しているtmnDI 破壊株でTMN産生に影響が見られないことより、tmnDI のさらに外側に位置している本ORFはTMN産生に関与しないと考えられている。
- tmn23 (Tetrn_00300, AB193609 107270-108862, +): putative hydrolase/putative phosphopantetheinyl transferase. 5.1 general function
  note: This protein contains two domains similar to calcineurin-like phosphoesterase and phosphopantetheinyl transferase
  PMID 18404760: Analysis of the tetronomycin gene cluster: insights into the biosynthesis of a polyether tetronate antibiotic. (Chembiochem. , 2008) Curator's comment: Streptomyces sp. NRRL 11266におけるtetronomycin (TMN) gene clusterに関する文献。 tmn23(530 aa): putative phosphoesterase tmn23についてはTable 1.以外の文献中で特に触れられていないが、TMN産生に関与するTMN gene clusterの外側に位置しているtmnDI 破壊株でTMN産生に影響が見られないことより、tmnDI のさらに外側に位置している本ORFはTMN産生に関与しないと考えられている。 Related Reference ACC Q6T709 PmId PMID 14695521: Identification of a phosphopantetheinyl transferase for erythromycin biosynthesis in Saccharopolyspora erythraea. (Chembiochem. , 2004) Curator's comment: for C-term <Sfp-type phosphopantetheinyl transferase (pptII), Saccharopolyspora erythraea (Streptomyces erythraeus), BLAST 92; id=54%> SePptIIの遺伝子をクローニングして、リコンビナントとしてE. coliで発現させ、erythromycin PKSのacyl carrier protein-thioesterase didomainに対してphosphopantetheinyl transfer活性を持つことを確認している。 Family/Domain FD IPR004843 Curator's comment: for N-term [IPR004843] Metallophosphoesterase (Domain) Function GO:0016787 hydrolase activity
- tmn24 (Tetrn_00310, AB193609 108964-110211, +): hypothetical protein. 5.4 hypothetical protein
  note: 25% identity with protein_id: CAB92560.1 - putative carboxylase from Streptomyces coelicolor A3(2)
  PMID 18404760: Analysis of the tetronomycin gene cluster: insights into the biosynthesis of a polyether tetronate antibiotic. (Chembiochem. , 2008) Curator's comment: Streptomyces sp. NRRL 11266におけるtetronomycin (TMN) gene clusterに関する文献。 tmn24(415 aa): putative ATP-dependent carboxylate-amine ligase domain protein tmn24についてはTable 1.以外の文献中で特に触れられていないが、TMN産生に関与するTMN gene clusterの外側に位置しているtmnDI 破壊株でTMN産生に影響が見られないことより、tmnDI のさらに外側に位置している本ORFはTMN産生に関与しないと考えられている。
- tmn25 (Tetrn_00320, AB193609 110322-112313, +): hypothetical protein. 5.4 hypothetical protein
  PMID 18404760: Analysis of the tetronomycin gene cluster: insights into the biosynthesis of a polyether tetronate antibiotic. (Chembiochem. , 2008) Curator's comment: Streptomyces sp. NRRL 11266におけるtetronomycin (TMN) gene clusterに関する文献。 tmn25(663 aa): unknown protein tmn25についてはTable 1.以外の文献中で特に触れられていないが、TMN産生に関与するTMN gene clusterの外側に位置しているtmnDI 破壊株でTMN産生に影響が見られないことより、tmnDI のさらに外側に位置している本ORFはTMN産生に関与しないと考えられている。
- tmn26 (Tetrn_00330, AB193609 112404-113111, +): hypothetical protein. 5.4 hypothetical protein

PKS Type: TypeI modular
Starter Unit: malonyl-CoA
Chain Length: 13
Sugar Unit: none
Classification: Polyether, Tetronic Acid Derivative
Activity: Antibacterial, Ionophore
Composition: C34H50O8, Tetronomycin

References
Glyceryl-S-acyl carrier protein as an intermediate in the biosynthesis of tetronate antibiotics. Sun Y, Hong H, Gillies F, Spencer JB, Leadlay PF. Chembiochem. 9 (2008) 150-6, PMID 18046685
Analysis of the tetronomycin gene cluster: insights into the biosynthesis of a polyether tetronate antibiotic. Demydchuk Y, Sun Y, Hong H, Staunton J, Spencer JB, Leadlay PF. Chembiochem. 9 (2008) 1136-45, PMID 18404760